Pathway: coenzyme F420 biosynthesis
Organism: Methanocaldococcus sp. (strain FS406-22)

Class: Cofactor biosynthesis

Member: 2-amino-5-formylamino-6-ribosylaminopyrimidin-4(3H)-one 5'-monophosphate deformylase, gene arfB (MFS40622_0989), UniProt D3S4A5, EC 3.5.1.102
  2-amino-5-formylamino-6-(5-phospho-D-ribosylamino)pyrimidin-4(3H)-one + H2O = 2,5-diamino-6-(1-D-ribosylamino)pyrimidin-4(3H)-one 5'-phosphate + formate + H(+) [RHEA:27282]
  Cofactors: Fe(2+), Zn(2+)
  Function: Catalyzes the hydrolysis of the formamide of 2-amino-5-formylamino-6-ribosylamino-4(3H)-pyrimidinone 5'-monophosphate (FAPy) to form 2,5-diamino-6-ribosylamino-4(3H)-pyrimidinone 5'-phosphate (APy).
  Evidence for the pathway: by sequence model
Member: 2-phospho-L-lactate guanylyltransferase, gene cofC (MFS40622_1271), UniProt D3S534, EC 2.7.7.68
  (2S)-2-phospholactate + GTP + H(+) = (2S)-lactyl-2-diphospho-5'-guanosine + diphosphate [RHEA:63424]
  Function: Guanylyltransferase that catalyzes the activation of (2S)-2-phospholactate (2-PL) as (2S)-lactyl-2-diphospho-5'-guanosine, via the condensation of 2-PL with GTP. It is involved in the biosynthesis of coenzyme F420, a hydride carrier cofactor.
  Evidence for the pathway: by sequence model
